# Quinethazone
KEGG compound C07342

Properties:
  Formula: C10H12ClN3O3S
  Exact mass: 289.0288
  Mol weight: 289.74

Comment:
  Same as: D00461

Cross-references:
  CAS: 73-49-4
  PubChem: 9549
  ChEBI: 8717
  J-GLOBAL: J1.429J
